SNTG2: pathway-derived functional interactions
Reactome functional interaction network. Organism: Homo sapiens.

- SNTG2 is functionally linked, without direction, to [same complex, shared input] AGRN, DAG1, DMD, HSPG2, LAMA1, LAMA2, LAMB1, LAMC1, SGCA, SGCB, SGCD, SGCE, SGCG, SGCZ, SSPN, UTRN.
- SNTG2 is functionally linked, without direction, to [same complex] DTNA, DTNB.